Caption: Simplified catalytic cycle of SO and SDH. Stage 1 corresponds to the resting state of the enzyme. The pathway 1 → 2 → 3 → 1 corresponds to the normal catalytic turnover. Depending on buffer pH, stage 3 corresponds to the hpH or lpH form of the active center. Stages 3A and 3B (typically observed at pH < 7) are the two debated alternatives which correspond to the blocked form of the active center. In wt vertebrate SO, the blocked form is generated in chloride-depleted samples at low pH. Addition of chloride results in hydrolysis of the sulfur-containing ligand (transition 3A → 3 or 3B → 3).
Paper: Implications for the mechanism of sulfite oxidizing enzymes from pulsed EPR spectroscopy and DFT calculations for “difficult” nuclei. John H. Enemark, et al. Faraday Discuss. ;148:249-314. PMC3079391, SF1
Pathway figure: Simplified catalytic cycle of SO and SDH
